# MARCHIVE_1W_PNP+P-WT+P_DN

Organism: Arabidopsis thaliana
Source: PlantGSEA

Down-regulated by pnp1-1 +P vs WT +P in one week (Table S4 PubmedID:19710229)

Genes (347):
3xHMG-box1, AAH, ABCB19, ABCC13, ABH1, ACR4, AGL20, AGL87, AIRP2, AK3, ALN, AMP1, ARABIDILLO-1, ARF19, ARI2, ARP9, ARR15, AT1G01240, AT1G01990, AT1G03400, AT1G03520, AT1G06760, AT1G06830, AT1G11280, AT1G15410,
AT1G17430, AT1G17970, AT1G18010, AT1G20380, AT1G21790, AT1G23050, AT1G25230, AT1G27850, AT1G29950, AT1G33340, AT1G33700, AT1G34110, AT1G47410, AT1G49200, AT1G49840, AT1G49975, AT1G50280, AT1G52190, AT1G52550, AT1G56720, AT1G58220, AT1G62050, AT1G64360, AT1G65230, AT1G67865,
AT1G67910, AT1G68110, AT1G68400, AT1G70080, AT1G70790, AT1G70900, AT1G72250, AT1G72820, AT1G73120, AT1G73470, AT1G74840, AT1G75460, AT1G78020, AT1G80180, AT2G03310, AT2G03550, AT2G20210, AT2G20500, AT2G28240, AT2G30890, AT2G32500, AT2G35880, AT2G37870, AT2G38180, AT2G38330,
AT2G40480, AT2G41820, AT2G42900, AT2G45850, AT2G46690, AT2G47880, AT3G01660, AT3G02480, AT3G03870, AT3G04210, AT3G05640, AT3G06590, AT3G07310, AT3G08600, AT3G11490, AT3G13000, AT3G13510, AT3G13690, AT3G13980, AT3G14067, AT3G15570, AT3G15780, AT3G16750, AT3G17100, AT3G17640,
AT3G18050, AT3G19620, AT3G23080, AT3G23470, AT3G23880, AT3G26490, AT3G27200, AT3G29270, AT3G44610, AT3G45160, AT3G45260, AT3G46370, AT3G47010, AT3G50780, AT3G50910, AT3G51150, AT3G51950, AT3G53100, AT3G53400, AT3G53960, AT3G54790, AT3G56810, AT3G57680, AT3G58690, AT3G61210,
AT3G61260, AT3G61700, AT3G62630, AT3G62930, AT3G62950, AT3G63210, AT4G01330, AT4G01460, AT4G02850, AT4G04630, AT4G09810, AT4G09890, AT4G10000, AT4G10910, AT4G11900, AT4G12690, AT4G14500, AT4G16000, AT4G24050, AT4G24810, AT4G25170, AT4G28180, AT4G28260, AT4G33810, AT4G34220,
AT4G34560, AT4G36550, AT4G37080, AT4G37220, AT4G39970, AT5G01880, AT5G02160, AT5G03130, AT5G03180, AT5G05090, AT5G05890, AT5G05960, AT5G06480, AT5G11430, AT5G12440, AT5G12900, AT5G13410, AT5G14970, AT5G16940, AT5G18130, AT5G18210, AT5G20885, AT5G27290, AT5G41060, AT5G44060,
AT5G44410, AT5G44680, AT5G45310, AT5G48370, AT5G48460, AT5G49640, AT5G51890, AT5G55970, AT5G56040, AT5G56590, AT5G57100, AT5G57610, AT5G58300, AT5G58950, AT5G59350, AT5G61340, AT5G61660, AT5G64780, ATDUF1, ATL8, ATSYTF, BAS1, BBX14, BBX27, BCA5,
BEE2, BGLU33, BKI1, BLH4, BSK4, BXL2, CDC6, CDS1, CESA4, CLV1, CNGC4, COR314-TM2, COR413IM1, CPD, CRF2, CRN, CRR1, CRR7, CSP41A, CTL2, CYCP4;1, CYP77A5P, CYP90D1, DAA1, DFD,
DML1, DMP2, DRIP2, DWF4, emb1688, EMB2656, EML4, ETP1, EXPA11, EXPA16, EXPA9, FLA11, FLA12, FP3, G6PD1, GA3OX1, GAI, GATL7, GLP10, GPRI1, GRF11, GRH1, GTE8, HAT14, HB-8,
HB2, HCF243, HGPT, HSL1, HYR1, IAA1, IQD22, IQD28, IRX1, IRX12, J20, KT2, LAC11, LAC17, LrgB, LTP3, LTP4, MAN2, MLP28, MUB6, MYB28, NAS4, NdhN, NF-YB2, NIK1,
NIK3, NPGR1, NPQ7, ORP2A, P1R3, PAP2, PAP3, PAR1, PFA-DSP5, PHB, PIN4, PIN7, PIP1C, PIRL4, PIS2, PMAT2, PnsL1, PnsL3, PnsL4, PORA, PRR1, PSBP-2, PSRP3/2, QS, QWRF2,
RAB18, RABG3B, RAP2.1, RBL, RCP1, RIF10, RMA2, ROPGEF1, ROPGEF7, RR14, RR16, RUL1, SAUR68, SCPL13, scpl50, SCRM2, SEOa, SEP4, SIS, SLP2, SNL2, SPL2, SULTR2;1, SUVH1, SWEET4,
TAFII15, TAPX, TBL45, TBL6, TCP2, TPPH, TPS1, TRANS11, TRFL1, TRM17, TRM3, TRM8, UMAMIT13, UMAMIT47, UXS6, WOL, WRI4, XCP1, XCP2, XERICO, YSL6, ZFP7

Collection: Literature
